Pathway: pyridoxine 5'-phosphate biosynthesis
Organism: Desulfotalea psychrophila (strain LSv54 / DSM 12343)

Class: Cofactor biosynthesis

Sub-pathway: pyridoxine 5'-phosphate from D-erythrose 4-phosphate
Step 3 of 5: Phosphoserine aminotransferase, gene serC (DP1933), UniProt Q6ALW3, EC 2.6.1.52
  O-phospho-L-serine + 2-oxoglutarate = 3-phosphooxypyruvate + L-glutamate [RHEA:14329]
  4-(phosphooxy)-L-threonine + 2-oxoglutarate = (R)-3-hydroxy-2-oxo-4-phosphooxybutanoate + L-glutamate [RHEA:16573]
  Cofactors: pyridoxal 5'-phosphate
  Location: Cytoplasm
  Function: Catalyzes the reversible conversion of 3-phosphohydroxypyruvate to phosphoserine and of 3-hydroxy-2-oxo-4-phosphonooxybutanoate to phosphohydroxythreonine.
  Evidence for the pathway: by sequence model
